Relations of Homo sapiens OR6K6 in Comparative Toxicogenomics Database, through Pathway Commons
Gene-to-gene relations here were derived automatically, often by joining two papers through a shared chemical. They need not mean that one gene acts on the other.

OR6K6 is affected by CGP 52608 [PMID 28238834]; benzo[a]pyrene [PMID 27901495].
OR6K6 is in a complex with RORA.